Compound: Agrostophyllin
KEGG compound C10244

Properties:
  Formula: C17H14O4
  Exact mass: 282.0892
  Mol weight: 282.29

Classification:
  Phytochemical compounds > Shikimate / acetate-malonate pathway derived compounds > Stilbenoids > Phenanthrenes

Cross-references:
  CAS: 116174-99-3
  PubChem: 12430
  KNApSAcK: C00002869
  NIKKAJI: J676.872E
